Phenylpropanoid biosynthesis in Solanum tuberosum (Potato)

Class: Aromatic compound metabolism

Member: Caffeoyl-CoA O-methyltransferase, gene CCOAOMT, UniProt Q8H9B6, EC 2.1.1.104
  (E)-caffeoyl-CoA + S-adenosyl-L-methionine = (E)-feruloyl-CoA + S-adenosyl-L-homocysteine + H(+) [RHEA:16925]
  Cofactors: a divalent metal cation
  Function: Methylates caffeoyl-CoA to feruloyl-CoA and 5-hydroxyferuloyl-CoA to sinapoyl-CoA. Plays a role in the synthesis of feruloylated polysaccharides. Involved in the reinforcement of the plant cell wall. Also involved in the responding to wounding or pathogen challenge by the increased formation of cell wall-bound ferulic acid polymers.
